Organism: Vibrio campbellii ATCC BAA-1116
Source: CollecTF

Activated targets (4):
- VIBHAR_06697: site TTGCATTTTGCAA at NC_009784.1:1833587-1833599, Ad-hoc quantitative phenotype observation, Consensus search, qRT-PCR [RNA], PMID 17234887; site TTGCAAAATGCGT at NC_009784.1:1833567-1833579, Ad-hoc quantitative phenotype observation, Consensus search, qRT-PCR [RNA], PMID 17234887
- VIBHAR_04846: site TTGCATAATGCAA at NC_009784.1:111093-111105, Ad-hoc quantitative phenotype observation, Consensus search, qRT-PCR [RNA], PMID 17234887
- VIBHAR_05322: site TTGCAATTTGCAA at NC_009784.1:555488-555500, Ad-hoc quantitative phenotype observation, Consensus search, qRT-PCR [RNA], PMID 17234887
- VIBHAR_05886: site TTGCGATTTGCAA at NC_009784.1:1081201-1081213, Ad-hoc quantitative phenotype observation, Consensus search, qRT-PCR [RNA], PMID 17234887; site TTGCAATATGCAT at NC_009784.1:1081180-1081192, Ad-hoc quantitative phenotype observation, Consensus search, qRT-PCR [RNA], PMID 17234887

Regulon: LuxO regulon
Regulator gene: A7MVC2
